Pathway: Calvin cycle
Organism: Chlorobium phaeobacteroides (strain DSM 266 / SMG 266 / 2430)

Class: Carbohydrate biosynthesis

Member: Fructose-1,6-bisphosphatase class 1, gene fbp (Cpha266_0686), UniProt A1BEB4, EC 3.1.3.11
  beta-D-fructose 1,6-bisphosphate + H2O = beta-D-fructose 6-phosphate + phosphate [RHEA:11064]
  Cofactors: Mg(2+)
  Location: Cytoplasm
  Evidence for the pathway: by sequence model
